MNXR173246: phosphoenolpyruvate:N-acetyl-D-mannosamine C-(1-carboxyvinyl)transferase (phosphate-hydrolysing, 2-carboxy-2-oxoethyl-forming)

Reaction: N-acetyl-D-mannosamine (MNXM1105881) + phosphoenolpyruvate (MNXM73) + H2O (WATER) = N-acetyl-alpha-neuraminate (MNXM1106048) + phosphate (MNXM9)
Mass and charge balanced.
Compounds:
- N-acetyl-D-mannosamine (MNXM1105881; chebi:63153), C8H15NO6, charge 0, SMILES CC(=O)N[C@@H]1C(O)O[C@H](CO)[C@@H](O)[C@@H]1O
- phosphoenolpyruvate (MNXM73; chebi:58702), C3H2O6P, charge -3, SMILES C=C(OP(=O)([O-])[O-])C(=O)[O-]
- H2O (WATER; mnx:WATER), H2O, charge 0, SMILES [H]O[H]
- N-acetyl-alpha-neuraminate (MNXM1106048; chebi:58770), C11H18NO9, charge -1, SMILES CC(=O)N[C@H]1[C@H]([C@H](O)[C@H](O)CO)O[C@@](O)(C(=O)[O-])C[C@@H]1O
- phosphate (MNXM9; chebi:43474), HO4P, charge -2, SMILES [H]OP(=O)([O-])[O-]
EC numbers: 2.5.1.56 (N-acetylneuraminate synthase)

The same reaction in each source database:
- ModelSEED rxn15254 (phosphoenolpyruvate:N-acetyl-D-mannosamine C-(1-carboxyvinyl)transferase (phosphate-hydrolysing, 2-carboxy-2-oxoethyl-forming); R01804): Phosphate + N-Acetyl-alpha-neuraminate = H2O + Phosphoenolpyruvate + N-Acetyl-D-mannosamine
